Variant: CNTNAP1 mutation
KEGG variant 8506v1, Homo sapiens
Type: Loss of function
Gene: CNTNAP1  contactin-associated protein 1 precursor

[Variations]
- mutations; OmimVar: 602346

[Networks]
- IgSF CAM signaling (nt06546)

[Diseases]
- Lethal congenital contractural syndrome (H00865)
- Congenital hypomyelinating neuropathy (H02357)

[References]
- Lakhani S et al. Identification of a novel CNTNAP1 mutation causing arthrogryposis multiplex congenita with cerebral and cerebellar atrophy. Eur J Med Genet 60:245-249 (2017) doi:10.1016/j.ejmg.2017.02.006
- Mehta P et al. Novel mutation in CNTNAP1 results in congenital hypomyelinating neuropathy. Muscle Nerve 55:761-765 (2017) doi:10.1002/mus.25416
